Organism: Levilactobacillus brevis (Lactobacillus brevis)

Sub-pathway: putrescine from N-carbamoylputrescine (transferase route)
Step 1 of 1: Putrescine carbamoyltransferase, gene ptcA, UniProt Q7B9Y6, EC 2.1.3.6
  carbamoyl phosphate + putrescine = N-carbamoylputrescine + phosphate + H(+) [RHEA:21936]
  Location: Cytoplasm
  Function: Catalyzes the phosphorolysis of N-carbamoylputrescine to form carbamoyl phosphate and putrescine. Is involved in the degradation pathway of the polyamine agmatine.
  Evidence for the pathway: by sequence model

Pathway: putrescine biosynthesis via agmatine pathway (amine and polyamine biosynthesis) in Levilactobacillus brevis (Lactobacillus brevis).
